MNXR198152: Dehydro-L-gulonate decarboxylase

Reaction: L-xylulose (MNXM1371095) + CO2 (MNXM13) = H(+) (MNXM1) + 3-dehydro-L-gulonate (MNXM736)
Mass and charge balanced.
Compounds:
- L-xylulose (MNXM1371095; chebi:17399), C5H10O5, charge 0, SMILES O=C(CO)[C@H](O)[C@@H](O)CO
- CO2 (MNXM13; chebi:16526), CO2, charge 0, SMILES O=C=O
- H(+) (MNXM1; mnx:PROTON), H, charge 1, SMILES [H+]
- 3-dehydro-L-gulonate (MNXM736; chebi:57655), C6H9O7, charge -1, SMILES O=C([O-])[C@@H](O)C(=O)[C@H](O)[C@@H](O)CO
EC numbers: 4.1.1.34 (dehydro-L-gulonate decarboxylase)

The same reaction in each source database:
- BiGG DGULND (Dehydro-L-gulonate decarboxylase): CO2 CO2 + L-Xylulose = 3-Dehydro-L-gulonate + H+
- MetaCyc DEHYDRO-L-GULONATE-DECARBOXYLASE-RXN: 3-dehydro-L-gulonate + H+ => L-xylulose + CO2
- Rhea 11084: 3-dehydro-L-gulonate + H(+) = L-xylulose + CO2
- VMH DGULND: h + 3-dehydro-L-gulonate => Carbon dioxide + L-xylulose
